One subsystem of Richards2016 - Genome-scale metabolic reconstruction of Methanococcus maripaludis (iMR539) (BioModels BIOMD0000001099), a genome-scale metabolic model of Methanococcus maripaludis: 2 reactions and 3 genes.

1. AMP:pyrophosphate phosphoribosyltransferase, EC 2.4.2.7, 2.4.2.8
   Adenine + PRPP => PPi + AMP  (cytosol)
   Genes: MMP0660

2. ATP pyrophosphate-lyase (cyclizing), EC 4.6.1.1
   ATP => PPi + cAMP  (cytosol)
   Genes: MMP1064 or MMP1120

Genes: MMP0660, MMP1064, MMP1120

Subsystem: cAMP Signaling in Bacteria